Organism: Homo sapiens
Source: CORUM
Cell line: HEK293 cells
Purification: coimmunoprecipitation
Reference: PMID 25133494

Subunits (2):
- PARG (poly(ADP-ribose) glycohydrolase): Poly(ADP-ribose) glycohydrolase
- SMAD2 (SMAD family member 2): Mothers against decapentaplegic homolog 2

Complex: PARG-SMAD2 complex
PARG interacts with Smads and can de-ADP-ribosylate Smad3 in vitro. TGFbeta induces formation of endogenous complexes between Smads and PARG in HEK293 cells. Interaction with PARG positively regulates specific TGFbeta target genes (fibronectin, Smad7) and Smad transcriptional responses.
Functions: nucleus; regulation of DNA-templated transcription; regulation of gene expression; regulation of cell population proliferation; protein de-ADP-ribosylation; response to transforming growth factor beta
